MNXR113186: torulene:oxygen 4',5'-oxidoreductase (bond-cleaving)

Reaction: 3-methyl-2-butenal + 4'-apo-beta-carotenal = torulene + O2
Mass and charge balanced.
Compounds:
- 3-methyl-2-butenal (MNXM1359; chebi:15825), C5H8O, charge 0, SMILES CC(C)=CC=O
- 4'-apo-beta-carotenal (MNXM2485; chebi:53157), C35H46O, charge 0, SMILES CC1=C(/C=C/C(C)=C/C=C/C(C)=C/C=C/C=C(C)/C=C/C=C(C)/C=C/C=C(\C)C=O)C(C)(C)CCC1
- torulene (MNXM4117; chebi:9638), C40H54, charge 0, SMILES CC(C)=C/C=C/C(C)=C/C=C/C(C)=C/C=C/C(C)=C/C=C/C=C(C)/C=C/C=C(C)/C=C/C1=C(C)CCCC1(C)C
- O2 (MNXM735438; chebi:15379), O2, charge 0, SMILES O=O
EC numbers: 1.13.11.59 (torulene dioxygenase)

The same reaction in each source database:
- KEGG R09782 (torulene:oxygen 4',5'-oxidoreductase (bond-cleaving)): Torulene + Oxygen <=> 4'-Apo-beta,psi-caroten-4'-al + 3-Methyl-2-butenal
- MetaCyc RXN-11989: torulene + dioxygen => 4'-apo-beta-carotenal + 3-methylbut-2-enal
- Rhea 31519: torulene + O2 = 4'-apo-beta-carotenal + 3-methyl-2-butenal
- ModelSEED rxn16624 (torulene:oxygen 4',5'-oxidoreductase (bond-cleaving); CAO-2; CarT; R09782; torulene dioxygenase; torulene:oxygen oxidoreductase): O2 + Torulene = 3-Methylbut-2-enal + 4'-Apo-beta,psi-caroten-4'-al
